Relations of Homo sapiens PCSK5 in Comparative Toxicogenomics Database, through Pathway Commons
This database curates links between chemicals and genes. Its gene-to-gene pairs are inferred by rule, often only because both genes are linked to the same chemical, so the cited papers may not show a direct effect.

PCSK5 has its expression controlled by NOG [PMID 27188386]; PPARA [PMID 19710929].
PCSK5 has its state changed by CXCL8 [PMID 25435355, 28238931]; HSPA1A [PMID 25435355, 31730894].
PCSK5 is affected by 17beta-estradiol [PMID 20660070]; 2,3,7,8-tetrachlorodibenzodioxine [PMID 17101203, 19692669, 20106945, 21296121, 21632981, 22298810 and 4 more]; 3,3',4,4',5-pentachlorobiphenyl [PMID 19692669]; 4,4'-sulfonyldiphenol [PMID 31601247]; Aflatoxin B2 alpha [PMID 30157460]; Arsenic Trioxide [PMID 15761015]; Lactic Acid [PMID 30851411]; N(alpha)-methyl-L-tryptophan [PMID 31054353]; Resveratrol [PMID 23557933]; Selenium [PMID 19244175]; T-2 toxin [PMID 31299295, 31863870]; aflatoxin B1 [PMID 27153756, 30157460]; all-trans-retinoic acid [PMID 21934132]; benzene [PMID 19162166]; benzo[a]pyrene [PMID 19770486, 21569818, 21839799, 22316170, 25435355, 26238291 and 2 more]; benzo[e]pyrene [PMID 30157460]; butanal [PMID 26079696]; copper(II) sulfate [PMID 19549813]; cyclosporin A [PMID 20106945, 25562108]; cytarabine [PMID 21198554]; diazinon [PMID 22964155]; dorsomorphin [PMID 27188386]; entinostat [PMID 26272509, 27188386]; ketoconazole [PMID 36621641]; methapyrilene [PMID 30157460].
PCSK5 is affected by methylmercury chloride [PMID 28001369]; ozone [PMID 35430440]; paracetamol [PMID 26690555, 33387578]; perfluorononanoic acid [PMID 32588087]; pirinixic acid [PMID 19710929]; progesterone [PMID 20660070]; quercetin [PMID 21632981]; silicon dioxide [PMID 25895662]; theophylline [PMID 16083514]; trichostatin A [PMID 24935251, 26272509, 27188386]; triclosan [PMID 30510588]; urethane [PMID 28818685]; valproic acid [PMID 23179753, 24935251, 25979313].